# Melanocytes
Organism: Homo sapiens
Source: PanglaoDB, cell type

Members (42):
- AHNAK2, AHR, BMI1, BNC2, CCN5, CRABP1, CTNS, DCT, DKK3, ENPP1, FILIP1L, GPNMB, HSPB1, IL24, KLC2, LOXL2, MC1R, MEN1, MITF, MLANA, PAX3, PMEL, POMC, PPARA, PPARD, PPARG, PRKCA, PRKN, PTGDS, PTN, Q9D154, RAB38, SLC45A2, SLK, SOX9, TFAP2A, TP63, TPH2, TRPM1, TYR, TYRP1, ZC3H7A